SPCS3: pathway-derived functional interactions
Reactome functional interaction network. Organism: Homo sapiens.

SPCS3 acts on [catalysis] AVP, DDOST, FAU, GCG, GHRL, GIP, OXT, RPL10, RPL10A, RPL11, RPL12, RPL13, RPL13A, RPL14, RPL15, RPL17, RPL18, RPL18A, RPL19, RPL21, RPL22, RPL23, RPL23A, RPL24, RPL26, RPL27, RPL27A, RPL28, RPL29, RPL3, RPL30, RPL31, RPL32, RPL34, RPL35, RPL35A, RPL36, RPL36A, RPL37, RPL37A, RPL38, RPL39, RPL4, RPL41, RPL5, RPL6, RPL7, RPL7A, RPL8, RPL9, RPLP0, RPLP1, RPLP2, RPN1, RPN2, RPS10, RPS11, RPS12, RPS13, RPS14, RPS15, RPS15A, RPS16, RPS17, RPS18, RPS19, RPS2, RPS20, RPS21, RPS23, RPS24, RPS25, RPS26, RPS27, RPS27A, RPS28, RPS29, RPS3, RPS3A, RPS4X, RPS4Y1, RPS5, RPS6, RPS7, RPS8, RPS9, RPSA, SEC61B, SEC61G, SSR1, SSR2, SSR3, SSR4, TRAM1, UBA52.
SPCS3 is functionally linked, without direction, to [same complex] SEC11A, SEC11C, SPCS1, SPCS2.